Pathway figure: Proposed ABA signaling pathway regulation based on GRN and WGCNA results from rapeseed RNA-Seq meta-analysis
Paper: Gene regulatory and co-expression networks reveal novel hub genes and regulatory mechanisms in rapeseed (Brassica napus L.) under drought stress. Masoud Shahsavari, et al. Sci Rep. 2026;16(NA). PMC12847869, F9
Possible Homo sapiens genes, matched automatically to the figure's text: RAB18, ICE1

Caption: Proposed ABA signaling pathway regulation based on GRN and WGCNA results from rapeseed RNA-Seq meta-analysis. (a) The central black circle depicts the core ABA signaling pathway. Node-edge color scheme: green = upregulated components, red = downregulated components. Node shapes: circles = genes, rectangles = transcription factors. Edge terminators: arrows = activation, circles = inhibition. Both direct and indirect interactions (via other regulators) are possible between BHLH128-1 and ABI5. (b) Interactions between BHLH128 and ABI5 in Arabidopsis, including intermediate nodes inferred from the STRING database
